gibberellin A14 aldehyde + 2-oxoglutarate + O2 = gibberellin A14 + succinate + CO2 + H(+)
Rhea reaction RHEA:60816

Participants:
- gibberellin A14 aldehyde [gibberellin A14 aldehyde(1−)]: CHEBI:143960; formula C20H27O4, charge -1; SMILES C=C1C[C@]23C[C@H]1CC[C@H]2[C@]1(C)CC[C@H](O)[C@@](C)(C(=O)[O-])[C@H]1[C@@H]3C=O
- 2-oxoglutarate [2-oxoglutarate(2−)]: CHEBI:16810; formula C5H4O5, charge -2; SMILES O=C([O-])CCC(=O)C(=O)[O-]
- O2 [dioxygen]: CHEBI:15379; formula O2, charge 0; SMILES O=O
- gibberellin A14 [gibberellin A14(2−)]: CHEBI:143961; formula C20H26O5, charge -2; SMILES C=C1C[C@]23C[C@H]1CC[C@H]2[C@]1(C)CC[C@H](O)[C@@](C)(C(=O)[O-])[C@H]1[C@@H]3C(=O)[O-]
- succinate [succinate(2−)]: CHEBI:30031; formula C4H4O4, charge -2; SMILES O=C([O-])CCC(=O)[O-]
- CO2 [carbon dioxide]: CHEBI:16526; formula CO2, charge 0; SMILES O=C=O
- H(+) [hydron]: CHEBI:15378; formula H, charge 1; SMILES [H+]
Reaction SMILES (left to right): [H][C@@]12CC[C@@H]3C[C@]1(CC3=C)[C@@H](C=O)[C@@]1([H])[C@@]2(C)CC[C@H](O)[C@@]1(C)C(=O)[O-].O=C([O-])CCC(=O)C(=O)[O-].O=O>>[H][C@@]12CC[C@@H]3C[C@]1(CC3=C)[C@@H](C(=O)[O-])[C@@]1([H])[C@@]2(C)CC[C@H](O)[C@@]1(C)C(=O)[O-].O=C([O-])CCC(=O)[O-].O=C=O.[H+]
Status: approved, chemically balanced.

Literature: PMID:9177256
